sulfur reduction I (MetaCyc pathway; reactions matched in BKMS-react)

- sulfhydrogenase (EC 1.12.98.4); hydrogen:sulfur oxidoreductase (EC 1.12.98.B1); hydrogenase (acceptor) (EC 1.12.99.6) [Escherichia coli K-12 hyaB, hybC, hyaA, hybO]: H2 + sulfur = H2S
   note: natural substrates
   ids: MetaCyc H2SOXIREDPYRO-RXN; BRENDA BR50566
Gene names in square brackets are Swiss-Prot proteins with that EC number.